Pathway: NAD(+) biosynthesis
Organism: Methanospirillum hungatei JF-1 (strain ATCC 27890 / DSM 864 / NBRC 100397 / JF-1)

Class: Cofactor biosynthesis

Sub-pathway: NAD(+) from nicotinamide D-ribonucleotide
Step 1 of 1: Nicotinamide-nucleotide adenylyltransferase, gene Mhun_2915, UniProt Q2FTC2, EC 2.7.7.1
  beta-nicotinamide D-ribonucleotide + ATP + H(+) = diphosphate + NAD(+) [RHEA:21360]
  Location: Cytoplasm
  Evidence for the pathway: by sequence model

Sub-pathway: iminoaspartate from L-aspartate (dehydrogenase route)
Step 1 of 1: L-aspartate dehydrogenase, gene nadX (Mhun_2354), UniProt Q2FSK9, EC 1.4.1.21
  L-aspartate + NADP(+) + H2O = oxaloacetate + NH4(+) + NADPH + H(+) [RHEA:11784]
  L-aspartate + NAD(+) + H2O = oxaloacetate + NH4(+) + NADH + H(+) [RHEA:11788]
  Evidence for the pathway: by sequence model
